A KEGG module

[Reaction steps]
1. Hydrogen sulfide => Sulfur. Hydrogen sulfide + 2 Ferricytochrome c <=> Sulfur + 2 Ferrocytochrome c + 2 H+ (R09499, EC 1.8.2.3); catalysed by sulfide dehydrogenase [flavocytochrome c] flavoprotein chain (fccB, K17229), cytochrome subunit of sulfide dehydrogenase (fccA, K17230).

[Required orthologs, block by block]
1. complex of sulfide dehydrogenase [flavocytochrome c] flavoprotein chain (fccB, K17229) + cytochrome subunit of sulfide dehydrogenase (fccA, K17230)

[Logical definition]
K17229+K17230

This module is Sulfide oxidation, sulfide => sulfur.
KEGG module M00985
Type: Pathway module

[Pathways]
- Sulfur metabolism (map00920)
- Metabolic pathways (map01100)
- Microbial metabolism in diverse environments (map01120)
- Sulfur cycle (map01320)
